Regulation by IL22 and Reg3g of allergic airway inflammation. (Mouse)
GO-CAM causal activity model. Organism: Mus musculus.
Gene products: Extl3, Il22, Il22ra1, Il33, Reg3g, Stat3, Tslp

Activities:
1. cytokine activity, enabled by Il22 [sequence similarity: GO_REF:0000024]
   input: Il22ra1 [GO_REF:0000024]
   occurs in: extracellular region (part of CD4-positive, alpha-beta T cell) [GO_REF:0000033]
   part of: negative regulation of inflammatory response [GO_REF:0000033]
   directly positively regulates (+) step 2 (Il22ra1 interleukin-22 receptor activity) [sequence similarity: GO_REF:0000024]

2. interleukin-22 receptor activity, enabled by Il22ra1 [sequence similarity: GO_REF:0000024]
   input: Stat3 [GO_REF:0000024]
   occurs in: plasma membrane (part of epithelial cell of lung) [PMID 28811323]
   part of: negative regulation of inflammatory response [GO_REF:0000024]
   indirectly positively regulates (+) step 3 (Stat3 DNA-binding transcription factor activity, RNA polymerase II-specific) [direct assay: PMID 28811323]

3. DNA-binding transcription factor activity, RNA polymerase II-specific, enabled by Stat3 [direct assay: PMID 26026268]
   input: Reg3g [PMID 28811323]
   occurs in: nucleus (part of epithelial cell of lung) [PMID 15156153]
   part of: negative regulation of inflammatory response [PMID 28811323]
   indirectly positively regulates (+) step 4 (Reg3g hormone activity) [mutant phenotype: PMID 28811323]

4. hormone activity, enabled by Reg3g [direct assay: PMID 22727489]
   input: Extl3 [PMID 22727489]
   occurs in: extracellular region (part of epithelial cell of lung) [PMID 28811323]
   part of: negative regulation of inflammatory response [PMID 28811323]
   directly positively regulates (+) step 5 (Extl3 protein-hormone receptor activity) [direct assay: PMID 22727489]

5. protein-hormone receptor activity, enabled by Extl3 [direct assay: PMID 22727489]
   occurs in: plasma membrane (part of epithelial cell of lung) [PMID 19158046]
   part of: negative regulation of cytokine production involved in inflammatory response (part of negative regulation of inflammatory response) [PMID 28811323]
   is causally upstream of, negative effect (-) step 7 (Il33 cytokine activity) [curator inference: PMID 28811323]; step 6 (Tslp cytokine activity) [direct assay: PMID 28811323]

6. cytokine activity, enabled by Tslp [direct assay: PMID 10974033]
   occurs in: extracellular region [GO_REF:0000033]
   part of: positive regulation of inflammatory response [GO_REF:0000024]

7. cytokine activity, enabled by Il33 [biological aspect of ancestor: GO_REF:0000033]
   occurs in: extracellular region [PMID 27830702]
   part of: positive regulation of inflammatory response [GO_REF:0000033]